# Nudix hydrolase domain-containing protein (SCATT_p08980, UniProt G8XDE5)

Organism: not recorded

## Reactions catalysed
Coenzyme A + Water <=> Pantetheine 4'-phosphate + Adenosine 3',5'-diphosphate